One subsystem of Yilmaz2016 - Genome scale metabolic model - Caenorhabditis elegans (iCEL1273) (BioModels MODEL1604210000), a genome-scale metabolic model of Caenorhabditis elegans: 28 reactions and 33 genes.

1. 5beta-Cholestane-3alpha,7alpha,12alpha-triol,NADPH:oxygen oxidoreductase (26-hydroxylating)
   H+ + NADPH + O2 + 3alpha,7alpha,12alpha-Trihydroxy-5beta-cholestane → H2O + NADP+ + 3alpha,7alpha,12alpha,26-Tetrahydroxy-5beta-cholestane  (mitochondria)
   Genes: daf-9

2. cholestanetriol 26-monooxygenase
   NADP+ + 3alpha,7alpha,12alpha,26-Tetrahydroxy-5beta-cholestane ⇌ H+ + NADPH + 3alpha,7alpha,12alpha-Trihydroxy-5beta-cholestan-26-al  (mitochondria)
   Genes: daf-9

3. 3alpha,7alpha,12alpha-trihydroxy-5beta-cholestanoate,NADPH:oxygen oxidoreductase (26-hydroxylating)
   NADPH + O2 + 3alpha,7alpha,12alpha-Trihydroxy-5beta-cholestan-26-al → H2O + NADP+ + 3alpha,7alpha,12alpha-Trihydroxy-5beta-cholestanoate  (mitochondria)
   Genes: daf-9

4. Cholesterol,NADPH:oxygen oxidoreductase
   Cholesterol + H+ + NADPH + O2 → H2O + NADP+ + 7 alpha-Hydroxycholesterol  (cytosol)
   Genes: TBD

5. 3beta-hydroxy-Delta5-C27-steroid oxidoreductase
   NAD+ + 7 alpha-Hydroxycholesterol ⇌ H+ + NADH + 7alpha-Hydroxycholest-4-en-3-one  (cytosol)
   Genes: hsd-1 or hsd-2 or hsd-3

6. 7alpha-hydroxycholest-4-en-3-one 12alpha-hydroxylase
   H+ + NADPH + O2 + 7alpha-Hydroxycholest-4-en-3-one → H2O + NADP+ + 7alpha,12alpha-Dihydroxycholest-4-en-3-one  (cytosol)
   Genes: TBD

7. 3-oxo-Delta4-steroid 5beta-reductase
   H+ + NADPH + 7alpha,12alpha-Dihydroxycholest-4-en-3-one → NADP+ + 7alpha,12alpha-Dihydroxy-5beta-cholestan-3-one  (cytosol)
   Genes: Y39G8B.1 or exc-15 or C07D8.6 or ZC443.1 or Y39G8B.2 or F53F1.3 or F53F1.2

8. 3alpha-hydroxysteroid dehydrogenase
   H+ + NADH + 7alpha,12alpha-Dihydroxy-5beta-cholestan-3-one ⇌ NAD+ + 3alpha,7alpha,12alpha-Trihydroxy-5beta-cholestane  (cytosol)
   Genes: Y39G8B.1 or exc-15 or C07D8.6 or ZC443.1 or Y39G8B.2 or F53F1.3 or F53F1.2

9. 5beta-Cholestane-3alpha,7alpha,12alpha-triol,NADPH:oxygen oxidoreductase (26-hydroxylating)
   H+ + NADPH + O2 + 3alpha,7alpha,12alpha-Trihydroxy-5beta-cholestane → H2O + NADP+ + 3alpha,7alpha,12alpha,26-Tetrahydroxy-5beta-cholestane  (cytosol)
   Genes: daf-9

10. cholestanetriol 26-monooxygenase
   NADP+ + 3alpha,7alpha,12alpha,26-Tetrahydroxy-5beta-cholestane ⇌ H+ + NADPH + 3alpha,7alpha,12alpha-Trihydroxy-5beta-cholestan-26-al  (cytosol)
   Genes: daf-9

11. 3alpha,7alpha,12alpha-trihydroxy-5beta-cholestanoate,NADPH:oxygen oxidoreductase (26-hydroxylating)
   NADPH + O2 + 3alpha,7alpha,12alpha-Trihydroxy-5beta-cholestan-26-al → H2O + NADP+ + 3alpha,7alpha,12alpha-Trihydroxy-5beta-cholestanoate  (cytosol)
   Genes: daf-9

12. bile acid CoA ligase
   ATP + CoA + 3alpha,7alpha,12alpha-Trihydroxy-5beta-cholestanoate → AMP + 3alpha,7alpha,12alpha-Trihydroxy-5beta-cholestanoyl-CoA + Diphosphate  (cytosol)
   Genes: acs-20 or acs-22

13. alpha-methylacyl-CoA racemase
   3alpha,7alpha,12alpha-Trihydroxy-5beta-cholestanoyl-CoA ⇌ 3alpha,7alpha,12alpha-Trihydroxy-5beta-cholestanoyl-CoA(S)  (cytosol)
   Genes: C24A3.4 or ZK892.4

14. Branched-chain acyl-CoA oxidase
   3alpha,7alpha,12alpha-Trihydroxy-5beta-cholestanoyl-CoA(S) + O2 → 3alpha,7alpha,12alpha-Trihydroxy-5beta-cholest-24-enoyl-CoA + Hydrogen peroxide  (cytosol)
   Genes: acox-1.1 or acox-1.2 or acox-1.3 or acox-1.4 or acox-1.6 or acox-1.5

15. D-bifunctional protein
   3alpha,7alpha,12alpha-Trihydroxy-5beta-cholest-24-enoyl-CoA + H2O + NAD+ ⇌ 3alpha,7alpha,12alpha-Trihydroxy-5beta-24-oxocholestanoyl-CoA + NADH + H+  (cytosol)
   Genes: dhs-25 or dhs-28 or maoc-1

16. 3alpha,7alpha,12alpha-trihydroxy-5beta-cholanoyl-CoA:propanoyl-CoA C-acyltransferase
   3alpha,7alpha,12alpha-Trihydroxy-5beta-24-oxocholestanoyl-CoA + CoA → Choloyl-CoA + Propanoyl-CoA  (cytosol)
   Genes: daf-22 or nlt-1

17. choloyl-CoA hydrolase
   Choloyl-CoA + H2O → Cholate + CoA + H+  (cytosol)
   Genes: F25E2.3

18. Choloyl-CoA:glycine N-choloyltransferase
   Choloyl-CoA + Glycine → CoA + glycocholate  (cytosol)
   Genes: C31H5.6 or W03D8.8 or T05E7.1 or K05B2.4

19. Choloyl-CoA:taurine N-choloyltransferase
   Choloyl-CoA + Taurine → CoA + taurocholic acid  (cytosol)
   Genes: C31H5.6 or W03D8.8 or T05E7.1 or K05B2.4

20. Cholesterol 25-hydroxylase
   Cholesterol + H+ + NADPH + O2 → H2O + NADP+ + 25-Hydroxycholesterol  (cytosol)
   Genes: F35C8.5

21. oxysterol 7alpha-hydroxylase (acting on 25-hydroxycholesterol)
   H+ + NADPH + O2 + 25-Hydroxycholesterol → H2O + NADP+ + 7-alpha,25-Dihydroxycholesterol  (cytosol)
   Genes: TBD

22. 3beta-hydroxy-Delta5-C27-steroid oxidoreductase
   7-alpha,25-Dihydroxycholesterol + NAD+ ⇌ 7alpha,25-Dihydroxy-4-cholesten-3-one + NADH + H+  (cytosol)
   Genes: hsd-1 or hsd-2 or hsd-3

23. cholesterol 26-hydroxylase
   Cholesterol + H+ + NADPH + O2 → H2O + NADP+ + 27-Hydroxycholesterol  (mitochondria)
   Genes: daf-9

24. cholesterol 26-hydroxylase
   Cholesterol + H+ + NADPH + O2 → H2O + NADP+ + 27-Hydroxycholesterol  (cytosol)
   Genes: daf-9

25. oxysterol 7alpha-hydroxylase (acting on 27-hydroxycholesterol)
   H+ + NADPH + O2 + 27-Hydroxycholesterol → H2O + NADP+ + 7-alpha,27-Dihydroxycholesterol  (cytosol)
   Genes: TBD

26. 3beta-hydroxy-Delta5-C27-steroid oxidoreductase
   NAD+ + 7-alpha,27-Dihydroxycholesterol ⇌ H+ + NADH + 7alpha,26-Dihydroxy-4-cholesten-3-one  (cytosol)
   Genes: hsd-1 or hsd-2 or hsd-3

27. 7alpha,26-dihydroxy-4-cholesten-3-one,NADPH:oxygen oxidoreductase (26-hydroxylating)
   7alpha,26-Dihydroxy-4-cholesten-3-one + H+ + 2 NADPH + 2 O2 → 3 H2O + 2 NADP+ + delta 4 dafachronic acid  (cytosol)
   Genes: daf-9

Boundary reactions, cytosol, leaves the system: 7alpha,25-Dihydroxy-4-cholesten-3-one.

Subsystem: Primary bile acid biosynthesis